# Cinnamtannin D2
KEGG compound C17633

[Properties]
Formula: C60H48O24
Exact mass: 1152.2536
Mol weight: 1153.00

[Cross-references]
PubChem: 96023977
KNApSAcK: C00009307
